# MalR2 regulon

Organism: Clostridium butyricum 5521
Source: RegPrecise 3
Regulator type: Transcription factor
Regulation mode: repressor
Size: 7 genes in 3 operons
Method: comparative genomics reconstruction; positions are relative to the first gene's start codon

Regulated operons:
Operon malE-malF-malG
  Site: TTTTGCAAGCGATTGCATAT at -108 (score 6.5)
  malE (CBY_2940): Maltose/maltodextrin ABC transporter, substrate-binding component
  malF (CBY_2941): Maltose/maltodextrin ABC transporter, permease protein 1
  malG (CBY_2942): Maltose/maltodextrin ABC transporter, permease protein 2
Operon malM
  Site: TTATGCAAGCGATTGCTTAG at -55 (score 6.3)
  malM (CBY_2943): 4-alpha-glucanotransferase (amylomaltase) (EC 2.4.1.25)
Operon malL-ptsG-rgfB
  Site: TAGTGCAAGCGATTGCAAAA at -233 (score 6.3)
  malL (CBY_2945): Alpha-glucosidase (EC 3.2.1.20)
  ptsG (CBY_2946): PTS system glucose-specific EIICBA component (EC 2.7.1.69)
  rgfB (CBY_2947): Exodeoxyribonuclease III (EC 3.1.11.2)

Biological process: Maltose utilization; Maltodextrin utilization
Effector: Maltose
Regulator family: LacI
Regulator locus tag: CBY_2944
Regulog: MalR2 - Clostridia-1
